Purine metabolism in Synechococcus elongatus (strain ATCC 33912 / PCC 7942 / FACHB-805) (Anacystis nidulans R2)

Class: Purine metabolism

Member: Guanylate kinase, gene gmk (Synpcc7942_1191), UniProt Q8KPQ7, EC 2.7.4.8
  GMP + ATP = GDP + ADP [RHEA:20780]
  dZMP + ATP = dZDP + ADP [RHEA:67640]
  Location: Cytoplasm
  Function: Essential for recycling GMP and indirectly, cGMP.
  Function: (Microbial infection) Catalyzes the phosphorylation of dZMP to dZDP, when the bacterium is infected by a phage that produces the substrate for the synthesis of dZTP (2- amino-2'-deoxyadenosine 5'-triphosphate), which is then used by the phage as a DNA polymerase substrate.
  Evidence for the pathway: by similarity
Member: Nucleoside diphosphate kinase, gene ndk (Synpcc7942_2497), UniProt P50590, EC 2.7.4.6
  dZDP + ATP = dZTP + ADP [RHEA:67644]
  a 2'-deoxyribonucleoside 5'-diphosphate + ATP = a 2'-deoxyribonucleoside 5'-triphosphate + ADP [RHEA:44640]
  a ribonucleoside 5'-diphosphate + ATP = a ribonucleoside 5'-triphosphate + ADP [RHEA:18113]
  Cofactors: Mg(2+)
  Location: Cytoplasm
  Evidence for the pathway: by similarity
